Pathway figure: Precise Genomic Riboregulator Control of Metabolic Flux in Microbial Systems
Paper: Precise Genomic Riboregulator Control of Metabolic Flux in Microbial Systems. Naresh Pandey, et al. ACS Synth Biol. 2022 Oct 21;11(10):3216-3227. PMC9594778, F5

Caption: Metabolic pathway for muconate production in engineered P. putida CJ442. Abridged metabolic pathway adapted from the comprehensive metabolic map in Bentley et al. Deleted genes are shown in red; heterologous genes are shown in brown; native genes that are overexpressed are shown in green. The riboregulated protein phosphoenolpyruvate synthase enzyme (PpsA), which converts PYR into PEP, is shown in blue, and its flux is demonstrated with a blue arrow (gradient represents tuning of overexpression using CRs in this study). Multiple-step reactions are indicated by multiple arrows. See more details in the section. Image created with BioRender.com.
